Pathway figure: Can SARS-CoV2 infection and repeated mRNA anti-COVID-19 vaccinations be carcinogenic?
Paper: SARS-CoV2 and Anti-COVID-19 mRNA Vaccines: Is There a Plausible Mechanistic Link with Cancer?. Ciro Isidoro, et al. Cancers (Basel). 2025 Dec;17(23). PMC12691228, F4
Candidate Homo sapiens genes, from OCR of the figure and alias matching: CHMP5, IL6, LINC00689, ACE2, SNAI1, SHOX2, NUSAP1, LNPK

Caption: Can SARS-CoV2 infection and repeated mRNA anti-COVID-19 vaccinations be carcinogenic? The SARS-CoV2 virus enters via the aerodigestive tract and exploits the Spike protein to infect only (mainly) the ACE2-positive cells in the lung, intestine, endothelium, and other distant organs including the heart, liver, and kidney. In the infected cell, the virus can be degraded by the autophagy–endocytic–lysosomal pathway or can reproduce and exit to infect neighboring cells. The anti-COVID-19 vaccine is made of liponanoparticles (LNP) containing the modified mRNA coding for the Spike protein, and possibly also fragments of the modified mRNA. The vaccine is injected into the deltoid muscle fibers which will expose on the membrane the S protein to alert the immune system. The S protein and its fragments can be released and be endocytosed by antigen processing cells (macrophages and dendritic cells) to trigger the production by activated B cells. However, the LNP may transfect the vaccine mRNA to any cell. In addition, the vaccine mRNA and the Spike can travel to distant organs within the exosomes. Both SARS-CoV2 and LNP-mRNA anti-COVID-19 vaccine affect cell homeostatic processes and induce immune dysfunction and tissue environment inflammation, all conditions that could potentially lead to the awakening of a dormant tumor or micrometastasis and promote cancer proliferation and invasiveness. In detail, the Spike protein (either viral- or vaccine-derived) can 1. lead to depletion of ACE2, which results in abundance of angiotensinogen 2 having mitogenic and angiogenic properties (while the Ang1-7 produced by ACE2 would have pro-apoptotic and anti-angiogenic properties); 2. cause cell–cell fusion, which results in polyploidy and abnormal chromosomal arrangements; 3. promote the AKT and ERK proliferation pathways and the SNAIL migratory pathway. In addition, the SARS-CoV2 viral infection might interfere with oncosuppressor pathways, disrupt the control of autophagy, induce the glycolytic shift, and trigger the IL-6-driven cytokine storm. On the other hand, repeated cycles of vaccination with the modified mRNA causes immune dysfunction, leading to IgG4-mediated tolerance and disruption of immune surveillance while the LNP causes inflammation. Inflammation (and angiogenesis) and immune suppression created a tissue microenvironment permissive for awakening dormant tumors and micrometastases, thus promoting cancer cell growth and invasiveness. (* indicates that the vaccine mRNA is modified. LNP, liponanoparticle)
